ADH6: pathway-derived functional interactions
Reactome functional interaction network. Organism: Homo sapiens.

ADH6 is acted on by [expression control] BCL6, SP1.